Mevalonate metabolism in immune and cancer cells
Mevalonate Metabolism in Immuno-Oncology. Georg Gruenbacher, et al. Front Immunol. 2017;8:1714. PMC5717006, Figure 2

Mevalonate metabolism in immune and cancer cells. (A) Fatty acid metabolism makes the difference. Immune cells that realize effector functions depend on Myc-driven glycolysis that fuels lipogenesis. These cells engage mevalonate metabolism and fatty acid synthesis (FAS) but refrain from fatty acid oxidation (FAO). Unfortunately, cancer stem cells may have similar metabolic profiles. Although regulatory immune cells may still require Myc-driven glycolysis and FAS to some extent, they also engage FAO, which may occur at the expense of mevalonate pathway activity. These cells use FAO to realize their suppressive functions and to support survival. Distinct tumor types adopt a similar metabolic profile. In these cells, FAO may limit the availability of acetyl-CoA for mevalonate metabolism rendering it a potential Achilles’ heel-like target for therapeutic interventions. (B) Transcellular mevalonate metabolism. Starvation or p53 gain-of-function mutations lead to enforced uptake and use of extracellular isoprenoids in tumor cells. Intracellularly accumulating isopentenyl diphosphate (IPP) can bind to the B30.2 domain of butyrophilin 3A1 (BTN3A1), which leads to the activation of Vγ9Vδ2 T cells through a conformational change of the extracellular domain. In dendritic cells (DCs), the cholesterol efflux transporter adenosine triphosphate (ATP)-binding cassette transporter A1 (ABCA1) may export mevalonate-derived IPP into the extracellular space. Extracellular IPP can bind to BTN3A1 on the DC cell surface resulting in the activation of Vγ9Vδ2 T cells. The ecto-ATPase CD39 is able to dephosphorylate IPP thus limiting the duration and strength of IPP-induced γδ T cell responses. The lipid scavenger CD36 may also mediate the uptake of extracellular isoprenoids. Cholesterol storage through ACAT-1-mediated esterification may limit T cell activity. (C) Training of mevalonate metabolism. Priming of monocytes with Bacillus Calmette–Guérin (BCG) or β-glucan leads to an Akt–mTOR-driven metabolic reprogramming that empowers these cells to respond to subsequent challenges with increased production of cytokines and reactive oxygen intermediates. This increased responsiveness represents a form of innate memory and is based on enhanced flux through the mevalonate pathway. Significantly upregulated reactions include the production of acetoacetyl-CoA (ACAT-1), phosphomevalonate, farnesyl diphosphate as well as squalene and 2,3 oxidosqualene, the latter being rate-limiting steps of cholesterol biosynthesis. Overall, more than 50% of the genes in the pathway are activated in trained cells.

Possible Homo sapiens genes, matched automatically to the figure's text: MYC, FAS, CD4, CD36, KLHL27, MTOR, BTN3A1, ABCA1
